CDC73: innate immunity interactions
Curated in InnateDB. Organism: Homo sapiens.

CDC73 physically associates with EIF4EBP3 promoter (physical association; EIF4EBP3 DNA). chromatin immunoprecipitation assay, epithelial cell, embryonic kidney cell line, PMID 22297294